# XKR5 (XK related 5)

Organism: Homo sapiens
Source: PhosphoSitePlus regulatory sites

Modified sites with a known effect (3):
- Y369 phosphorylation: GSCQGASyEPTILGK | function: phosphorylation | process: carcinogenesis, inhibited; cell growth, inhibited; signaling pathway regulation | note: inhibits phosphorylation of ERK, AKT and p38 | PMID 29910466
- Y487 phosphorylation: DPLETSSyVSFASDQ | function: phosphorylation | process: carcinogenesis, inhibited; cell growth, inhibited; signaling pathway regulation | note: inhibits phosphorylation of ERK, AKT and p38 | PMID 29910466
- Y543 phosphorylation: GQQSSTLyFSATAEV | function: phosphorylation | process: carcinogenesis, inhibited; cell growth, inhibited; signaling pathway regulation | note: inhibits phosphorylation of ERK, AKT and p38 | PMID 29910466

Protein type: Membrane protein, integral; Membrane protein, multi-pass
UniProt: Q6UX68
